Oxycodone Predicted Metabolism Pathway (SMP0174781, PW176459)

Organism: Homo sapiens
Category: Metabolic

Proteins:
Cytochrome P450 1A2 (CYP1A2, P05177); Cytochrome P450 3A4 (CYP3A4, P08684)

Compounds and other labels in the diagram:
Liver; Oxycodone

Summary:
Metabolites of Oxycodone are predicted with biotransformer.

References:
PMID 35536252, PMID 2575218, PMID 3755823, PMID 3462722, PMID 11181494, PMID 3460094, PMID 3267210